4-(1-methyl-2-pyrrolidinyl)-3-oxobutanoyl-CoA (cpd25831) in ModelSEED biochemistry

formula C30H46N8O18P3S, charge -3, mass 934.0; SMILES C[NH+]1CCCC1CC(=O)CC(=O)SCCNC(=O)CCNC(=O)[C@H](O)C(C)(C)COP(=O)([O-])OP(=O)([O-])OC[C@H]1O[C@@H](n2cnc3c(N)ncnc32)[C@H](O)[C@@H]1OP(=O)([O-])[O-]; InChIKey MHXHMDGJUQYJOC-YBHYYHSUSA-K

Synonyms: N-methylpyrrolidineacetoacetyl-CoA

MetaCyc CPD-9772

Formed in:
- Acetyl-CoA + 1-methylpyrrolidine-2-acetyl-CoA <=> CoA + 4-(1-methyl-2-pyrrolidinyl)-3-oxobutanoyl-CoA (rxn25436)
Consumed in:
- 4-(1-methyl-2-pyrrolidinyl)-3-oxobutanoyl-CoA => CoA + 4-(1-methyl-2-pyrrolidinyl)-3-oxobutanoate methyl ester (rxn25437)